EC 2.3.1.278: mycolipenoyl-CoA-2-(long-chain-fatty acyl)-trehalose mycolipenoyltransferase (BRENDA)
Reaction: a mycolipenoyl-CoA + a 2-(long-chain-fatty acyl)-trehalose = a 2-(long-chain-fatty acyl)-3-mycolipenoyl-trehalose + CoA
Class: Transferases > Acyltransferases > Transferring groups other than aminoacyl groups
Synonyms: papA3
MetaCyc pathways: polyacyltrehalose biosynthesis

Protein:
- papA3 (P9WIK5); Mycobacterium tuberculosis, Mycobacterium tuberculosis H37Rv [Hatzios 2009, Belardinelli 2014]

Natural substrates and products:
- a mycolipenoyl-CoA + a 2-(long-chain-fatty acyl)-trehalose -> a 2-(long-chain-fatty acyl)-3-mycolipenoyl-trehalose + CoA (the enzyme participates in the biosynthesis of polyacyltrehalose, a pentaacylated, trehalose-based glycolipid found in the cell wall of pathogenic strains); Mycobacterium tuberculosis, Mycobacterium tuberculosis H37Rv [Hatzios 2009, Belardinelli 2014]

Substrates and products:
- a mycolipenoyl-CoA + a 2-(long-chain-fatty acyl)-trehalose -> a 2-(long-chain-fatty acyl)-3-mycolipenoyl-trehalose + CoA (the enzyme catalyses two successive activities. It first transfers an acyl (often palmitoyl) group to position 2 (see EC 2.3.1.279, long-chain-acyl-CoA-trehalose acyltransferase), followed by the transfer of a mycolipenyl group to position 3); Mycobacterium tuberculosis, Mycobacterium tuberculosis H37Rv [Hatzios 2009, Belardinelli 2014]

Function:
- malfunction (disruption of the papA3 gene from Mycobacterium tuberculosis results in the loss of polyacyltrehalose from bacterial lipid extracts); Mycobacterium tuberculosis [Hatzios 2009]
- metabolism (the enzyme participates in the biosynthesis of polyacyltrehalose, a pentaacylated, trehalose-based glycolipid found in the cell wall of pathogenic strains); Mycobacterium tuberculosis [Hatzios 2009, Belardinelli 2014]

Localisation:
- plasma membrane; Mycobacterium tuberculosis [Belardinelli 2014]

Molecular weight:
- 51809 Da (mass spectrometry); Mycobacterium tuberculosis [Hatzios 2009]

Purification:
- expression in Escherichia coli BL21(DE3); Mycobacterium tuberculosis [Hatzios 2009]

Names used:
- papA3; Mycobacterium tuberculosis [Hatzios 2009, Belardinelli 2014]

References:
[Hatzios 2009] Hatzios, S.K.; Schelle, M.W.; Holsclaw, C.M.; Behrens, C.R.; Botyanszki, Z.; Lin, F.L.; Carlson, B.L.; Kumar, P.; Leary, J.A.; Bertozzi, C.R. PapA3 is an acyltransferase required for polyacyltrehalose biosynthesis in Mycobacterium tuberculosis (2009), J. Biol. Chem., 284, 12745-12751 .
[Belardinelli 2014] Belardinelli, J.M.; Larrouy-Maumus, G.; Jones, V.; Sorio de Carvalho, L.P.; McNeil, M.R.; Jackson, M. Biosynthesis and translocation of unsulfated acyltrehaloses in Mycobacterium tuberculosis (2014), J. Biol. Chem., 289, 27952-27965 .